Reaction: H2O + O2 + 3-Oxapentane 1,5-diamine <-> NH3 + H2O2 + 5-Amino-3-oxapentanal (SABIO-RK)
MetaNetX Reaction: MNXR129759

Pisum sativum: diamine oxidase (EC 1.4.3.22).
  O2 + 3-Oxapentane 1,5-diamine + H2O => NH3 + 5-Amino-3-oxapentanal + H2O2; pH 7, 30 °C; Km(3-Oxapentane 1,5-diamine) 0.0002 M